GIM5 (SGD:S000004559)
Organism: Saccharomyces cerevisiae S288C
Type: Gene Ontology causal activity model

Annotated activities:
- GIM5 acts in positive regulation of transcription elongation by RNA polymerase II [PMID 24068951]
- GIM5 acts in tubulin complex assembly [PMID 9463374]
- GIM5 has tubulin binding [PMID 9463374]
Other statements:
- GIM5 (located in cytoplasm) [PMID 9463374]
- GIM5 (part of prefoldin complex) [PMID 9463374]